Organism: Homo sapiens

Receptors in cell-cell communication lists:
ACKR3 (Atypical chemokine receptor 3): listed by MetaLinksDB; metabolite binding; score 275
ADORA1 (Adenosine receptor A1): listed by MetaLinksDB; metabolite binding; score 328
ADORA2A (Adenosine receptor A2a): listed by MetaLinksDB; metabolite binding; score 809
ADORA2B (Adenosine receptor A2b): listed by MetaLinksDB; metabolite binding; score 275
ADRA1A (Alpha-1A adrenergic receptor): listed by MetaLinksDB; metabolite binding; score 826; score 870; metabolite activation
ADRA1B (Alpha-1B adrenergic receptor): listed by MetaLinksDB; metabolite binding; score 870; metabolite inhibition
ADRA1D (Alpha-1D adrenergic receptor): listed by MetaLinksDB; metabolite binding; score 585
ADRA2A (Alpha-2A adrenergic receptor): listed by MetaLinksDB; metabolite binding; score 815; score 864
ADRA2C (Alpha-2C adrenergic receptor): listed by MetaLinksDB; metabolite binding; score 521
ADRB1 (Beta-1 adrenergic receptor): listed by MetaLinksDB; metabolite binding; score 855; score 891; metabolite activation
ADRB2 (Beta-2 adrenergic receptor): listed by MetaLinksDB; metabolite binding; score 275
ADRB3 (Beta-3 adrenergic receptor): listed by MetaLinksDB; metabolite binding; score 275
AGTR1 (Type-1 angiotensin II receptor): listed by MetaLinksDB; metabolite binding; score 275
AGTR2 (Type-2 angiotensin II receptor): listed by MetaLinksDB; metabolite binding; score 275
APLNR (Apelin receptor): listed by MetaLinksDB; metabolite binding; score 275
AVPR1A (Vasopressin V1a receptor): listed by MetaLinksDB; metabolite binding; score 365
AVPR1B (Vasopressin V1b receptor): listed by MetaLinksDB; metabolite binding; score 329
AVPR2 (Vasopressin V2 receptor): listed by MetaLinksDB; metabolite binding; score 275
BDKRB1 (B1 bradykinin receptor): listed by MetaLinksDB; metabolite binding; score 275
BRS3 (Bombesin receptor subtype-3): listed by MetaLinksDB; metabolite binding; score 275
CCKAR (Cholecystokinin receptor type A): listed by MetaLinksDB; metabolite binding; score 344
CCKBR (Gastrin/cholecystokinin type B receptor): listed by MetaLinksDB; metabolite binding; score 355
CCR1 (C-C chemokine receptor type 1): listed by MetaLinksDB; metabolite binding; score 275
CCR3 (C-C chemokine receptor type 3): listed by MetaLinksDB; metabolite binding; score 275
CCR4 (C-C chemokine receptor type 4): listed by MetaLinksDB; metabolite binding; score 275
CCR5 (C-C chemokine receptor type 5): listed by MetaLinksDB; metabolite binding; score 275
CCR9 (C-C chemokine receptor type 9): listed by MetaLinksDB; metabolite binding; score 275
CNR1 (Cannabinoid receptor 1): listed by MetaLinksDB; metabolite binding; score 482
CNR2 (Cannabinoid receptor 2): listed by MetaLinksDB; metabolite binding; score 275
CXCR4 (C-X-C chemokine receptor type 4): listed by MetaLinksDB; metabolite binding; score 275
CXCR6 (C-X-C chemokine receptor type 6): listed by MetaLinksDB; metabolite binding; score 275
DRD2 (Dopamine receptor D2): listed by MetaLinksDB; metabolite binding; score 922; score 942; metabolite activation
DRD3 (Dopamine receptor D3): listed by MetaLinksDB; metabolite binding; score 500
DRD4 (Dopamine receptor D4): listed by MetaLinksDB; metabolite binding; score 625
DRD5 (Dopamine receptor D5): listed by MetaLinksDB; metabolite binding; score 535
EDNRA (Endothelin-1 receptor): listed by MetaLinksDB; metabolite binding; score 275
EDNRB (Endothelin receptor type B): listed by MetaLinksDB; metabolite binding; score 275
FFAR4 (Free fatty acid receptor 4): listed by MetaLinksDB; metabolite binding; score 275
GALR1 (Galanin receptor type 1): listed by MetaLinksDB; metabolite binding; score 338
GALR2 (Galanin receptor type 2): listed by MetaLinksDB; metabolite binding; score 275
GALR3 (Galanin receptor type 3): listed by MetaLinksDB; metabolite binding; score 275
GHSR (Growth hormone secretagogue receptor type 1): listed by MetaLinksDB; metabolite binding; score 376
GNRHR (Gonadotropin-releasing hormone receptor): listed by MetaLinksDB; metabolite binding; score 275
GPR119 (Glucose-dependent insulinotropic receptor): listed by MetaLinksDB; metabolite binding; score 275
GPR12 (G protein-coupled receptor 12): listed by MetaLinksDB; metabolite binding; score 275
GPR135 (G protein-coupled receptor 135): listed by MetaLinksDB; metabolite binding; score 275
GPR139 (Probable G protein-coupled receptor 139): listed by MetaLinksDB; metabolite binding; score 275
GPR142 (G protein-coupled receptor 142): listed by MetaLinksDB; metabolite binding; score 275
GPR148 (Probable G protein-coupled receptor 148): listed by MetaLinksDB; metabolite binding; score 275
GPR150 (Probable G protein-coupled receptor 150): listed by MetaLinksDB; metabolite binding; score 275
GPR151 (G protein-coupled receptor 151): listed by MetaLinksDB; metabolite binding; score 275
GPR173 (Probable G protein-coupled receptor 173): listed by MetaLinksDB; metabolite binding; score 275
GPR176 (G protein-coupled receptor 176): listed by MetaLinksDB; metabolite binding; score 275
GPR19 (Probable G protein-coupled receptor 19): listed by MetaLinksDB; metabolite binding; score 275
GPR22 (G protein-coupled receptor 22): listed by MetaLinksDB; metabolite binding; score 275
GPR26 (G protein-coupled receptor 26): listed by MetaLinksDB; metabolite binding; score 275
GPR27 (Probable G protein-coupled receptor 27): listed by MetaLinksDB; metabolite binding; score 275
GPR3 (G protein-coupled receptor 3): listed by MetaLinksDB; metabolite binding; score 275
GPR37 (Prosaposin receptor GPR37): listed by MetaLinksDB; metabolite binding; score 328
GPR37L1 (G protein-coupled receptor 37-like 1): listed by MetaLinksDB; metabolite binding; score 275
GPR39 (G protein-coupled receptor 39): listed by MetaLinksDB; metabolite binding; score 275
GPR45 (Probable G protein-coupled receptor 45): listed by MetaLinksDB; metabolite binding; score 275
GPR52 (G protein-coupled receptor 52): listed by MetaLinksDB; metabolite binding; score 275
GPR6 (G protein-coupled receptor 6): listed by MetaLinksDB; metabolite binding; score 331
GPR61 (G protein-coupled receptor 61): listed by MetaLinksDB; metabolite binding; score 275
GPR62 (G protein-coupled receptor 62): listed by MetaLinksDB; metabolite binding; score 275
GPR63 (Probable G protein-coupled receptor 63): listed by MetaLinksDB; metabolite binding; score 275
GPR65 (G protein-coupled receptor 65): listed by MetaLinksDB; metabolite binding; score 275
GPR78 (G protein-coupled receptor 78): listed by MetaLinksDB; metabolite binding; score 275
GPR83 (G protein-coupled receptor 83): listed by MetaLinksDB; metabolite binding; score 402
GPR84 (G protein-coupled receptor 84): listed by MetaLinksDB; metabolite binding; score 275
GPR85 (Probable G protein-coupled receptor 85): listed by MetaLinksDB; metabolite binding; score 275
GPR88 (G protein-coupled receptor 88): listed by MetaLinksDB; metabolite binding; score 344
GRIA1 (Glutamate receptor 1): listed by MetaLinksDB; metabolite inhibition; score 906
GRPR (Gastrin-releasing peptide receptor): listed by MetaLinksDB; metabolite binding; score 275
HCRTR1 (Orexin/Hypocretin receptor type 1): listed by MetaLinksDB; metabolite binding; score 367
HCRTR2 (Orexin receptor type 2): listed by MetaLinksDB; metabolite binding; score 343
HRH2 (Histamine H2 receptor): listed by MetaLinksDB; metabolite binding; score 275
HRH3 (Histamine H3 receptor): listed by MetaLinksDB; metabolite binding; score 275
HRH4 (Histamine H4 receptor): listed by MetaLinksDB; metabolite binding; score 275
HTR1A (5-hydroxytryptamine receptor 1A): listed by MetaLinksDB; metabolite binding; score 590
HTR1B (5-hydroxytryptamine receptor 1B): listed by MetaLinksDB; metabolite binding; score 402
HTR1E (5-hydroxytryptamine receptor 1E): listed by MetaLinksDB; metabolite binding; score 275
HTR1F (5-hydroxytryptamine receptor 1F): listed by MetaLinksDB; metabolite binding; score 420
HTR2B (5-hydroxytryptamine receptor 2B): listed by MetaLinksDB; metabolite binding; score 487
HTR2C (5-hydroxytryptamine receptor 2C): listed by MetaLinksDB; metabolite binding; score 500
HTR4 (5-hydroxytryptamine receptor 4): listed by MetaLinksDB; metabolite binding; score 275
HTR5A (5-hydroxytryptamine receptor 5A): listed by MetaLinksDB; metabolite binding; score 275
HTR6 (5-hydroxytryptamine receptor 6): listed by MetaLinksDB; metabolite binding; score 420
HTR7 (5-hydroxytryptamine receptor 7): listed by MetaLinksDB; metabolite binding; score 917; metabolite inhibition
KISS1R (KiSS-1 receptor): listed by MetaLinksDB; metabolite binding; score 275
LPAR1 (Lysophosphatidic acid receptor 1): listed by MetaLinksDB; metabolite binding; score 275
LPAR2 (Lysophosphatidic acid receptor 2): listed by MetaLinksDB; metabolite binding; score 275
LPAR3 (Lysophosphatidic acid receptor 3): listed by MetaLinksDB; metabolite binding; score 275
LTB4R (Leukotriene B4 receptor 1): listed by MetaLinksDB; metabolite binding; score 381
LTB4R2 (Leukotriene B4 receptor 2): listed by MetaLinksDB; metabolite binding; score 275
MC1R (Melanocyte-stimulating hormone receptor): listed by MetaLinksDB; metabolite binding; score 275
MC2R (Adrenocorticotropic hormone receptor): listed by MetaLinksDB; metabolite binding; score 275
MC3R (Melanocortin receptor 3): listed by MetaLinksDB; metabolite binding; score 362
MC4R (Melanocortin receptor 4): listed by MetaLinksDB; metabolite binding; score 422
MC5R (Melanocortin receptor 5): listed by MetaLinksDB; metabolite binding; score 275
MCHR1 (Melanin-concentrating hormone receptor 1): listed by MetaLinksDB; metabolite binding; score 336
MCHR2 (Melanin-concentrating hormone receptor 2): listed by MetaLinksDB; metabolite binding; score 275
MLNR (Motilin receptor): listed by MetaLinksDB; metabolite binding; score 275
NMBR (Neuromedin-B receptor): listed by MetaLinksDB; metabolite binding; score 275
NMUR1 (Neuromedin-U receptor 1): listed by MetaLinksDB; metabolite binding; score 275
NMUR2 (Neuromedin-U receptor 2): listed by MetaLinksDB; metabolite binding; score 275
NPBWR2 (Neuropeptides B/W receptor type 2): listed by MetaLinksDB; metabolite binding; score 275
NPFFR1 (Neuropeptide FF receptor 1): listed by MetaLinksDB; metabolite binding; score 275
NPFFR2 (Neuropeptide FF receptor 2): listed by MetaLinksDB; metabolite binding; score 275
NPSR1 (Neuropeptide S receptor): listed by MetaLinksDB; metabolite binding; score 275
NPY1R (Neuropeptide Y receptor type 1): listed by MetaLinksDB; metabolite binding; score 355
NPY2R (Neuropeptide Y receptor type 2): listed by MetaLinksDB; metabolite binding; score 275
NPY4R (Neuropeptide Y receptor type 4): listed by MetaLinksDB; metabolite binding; score 275
NPY5R (Neuropeptide Y receptor type 5): listed by MetaLinksDB; metabolite binding; score 275
NTSR1 (Neurotensin receptor type 1): listed by MetaLinksDB; metabolite binding; score 521
NTSR2 (Neurotensin receptor type 2): listed by MetaLinksDB; metabolite binding; score 521
OPN1LW (Long-wave-sensitive opsin 1): listed by MetaLinksDB; metabolite binding; score 275
OPN1SW (Short-wave-sensitive opsin 1): listed by MetaLinksDB; metabolite binding; score 275
OPN3 (Opsin-3): listed by MetaLinksDB; metabolite binding; score 275
OPN4 (Melanopsin): listed by MetaLinksDB; metabolite binding; score 275
OPN5 (Opsin-5): listed by MetaLinksDB; metabolite binding; score 275
OPRD1 (Delta-type opioid receptor): listed by MetaLinksDB; metabolite binding; score 275
OPRK1 (Kappa-type opioid receptor): listed by MetaLinksDB; metabolite binding; score 604
OPRL1 (Nociceptin receptor): listed by MetaLinksDB; metabolite binding; score 275
OPRM1 (Mu-type opioid receptor): listed by MetaLinksDB; metabolite binding; score 597
OXTR (Oxytocin receptor): listed by MetaLinksDB; metabolite binding; score 365
PRLHR (Prolactin-releasing peptide receptor): listed by MetaLinksDB; metabolite binding; score 275
PROKR1 (Prokineticin receptor 1): listed by MetaLinksDB; metabolite binding; score 275
PROKR2 (Prokineticin receptor 2): listed by MetaLinksDB; metabolite binding; score 275
PTGDR (Prostaglandin D2 receptor): listed by MetaLinksDB; metabolite binding; score 275
PTGER1 (Prostaglandin E2 receptor EP1 subtype): listed by MetaLinksDB; metabolite binding; score 275
PTGER2 (Prostaglandin E2 receptor EP2 subtype): listed by MetaLinksDB; metabolite binding; score 275
PTGER3 (Prostaglandin E2 receptor EP3 subtype): listed by MetaLinksDB; metabolite binding; score 275
PTGER4 (Prostaglandin E2 receptor EP4 subtype): listed by MetaLinksDB; metabolite binding; score 275
PTGFR (Prostaglandin F2-alpha receptor): listed by MetaLinksDB; metabolite binding; score 275
PTGIR (Prostacyclin receptor): listed by MetaLinksDB; metabolite binding; score 275
QRFPR (Pyroglutamylated RF-amide peptide receptor): listed by MetaLinksDB; metabolite binding; score 275
RHO (Rhodopsin): listed by MetaLinksDB; metabolite binding; score 429
RXFP3 (Relaxin-3 receptor 1): listed by MetaLinksDB; metabolite binding; score 275
RXFP4 (Relaxin-3 receptor 2): listed by MetaLinksDB; metabolite binding; score 275
SLC6A2 (Sodium-dependent noradrenaline transporter): listed by MetaLinksDB; metabolite inhibition; score 952; score 992
SLC6A3 (Sodium-dependent dopamine transporter): listed by MetaLinksDB; metabolite inhibition; score 997; score 999
SLC6A4 (Sodium-dependent serotonin transporter): listed by MetaLinksDB; metabolite activation; score 995
SSTR1 (Somatostatin receptor type 1): listed by MetaLinksDB; metabolite binding; score 275
SSTR2 (Somatostatin receptor type 2): listed by MetaLinksDB; metabolite binding; score 275
SSTR4 (Somatostatin receptor type 4): listed by MetaLinksDB; metabolite binding; score 275
SSTR5 (Somatostatin receptor type 5): listed by MetaLinksDB; metabolite binding; score 337
TAAR1 (Trace amine-associated receptor 1): listed by MetaLinksDB; metabolite binding; score 867; score 981; metabolite activation
TAAR2 (Trace amine-associated receptor 2): listed by MetaLinksDB; metabolite binding; score 384
TAAR5 (Trace amine-associated receptor 5): listed by MetaLinksDB; metabolite binding; score 344
TAAR6 (Trace amine-associated receptor 6): listed by MetaLinksDB; metabolite binding; score 347
TAAR8 (Trace amine-associated receptor 8): listed by MetaLinksDB; metabolite binding; score 347
TBXA2R (Thromboxane A2 receptor): listed by MetaLinksDB; metabolite binding; score 275
TRHR (Thyrotropin-releasing hormone receptor): listed by MetaLinksDB; metabolite binding; score 275
UTS2R (Urotensin-2 receptor): listed by MetaLinksDB; metabolite binding; score 275

Ligand: Amphetamine